Kinetic measurements of one enzymatic reaction (part 3 of 4)
Saccharomyces cerevisiae: phosphopyruvate hydratase (EC 4.2.1.11), ENO1 (P00924). Source: Equilibrium and kinetic studies on the reversible dissociation of yeast enolase by neutral salts (PMID 4311027).
  2-Phospho-D-glycerate => Phosphoenolpyruvate + H2O; inhibited by Perchlorate; IC50(Perchlorate) 0.09 M, concentration(2-Phospho-D-glycerate) 0.0024 M
  2-Phospho-D-glycerate => Phosphoenolpyruvate + H2O; inhibited by Nitrate; concentration(2-Phospho-D-glycerate) 0.0024 M, IC50(Nitrate) 0.05 M
  2-Phospho-D-glycerate => H2O + Phosphoenolpyruvate; inhibited by Thiocyanate; IC50(Thiocyanate) 0.015 M, concentration(2-Phospho-D-glycerate) 0.0024 M
  2-Phospho-D-glycerate => H2O + Phosphoenolpyruvate; inhibited by I-; IC50(Iodide) 0.0005 M, concentration(2-Phospho-D-glycerate) 0.0024 M
  2-Phospho-D-glycerate => Phosphoenolpyruvate + H2O; activated by Potassium bromide; rate law Michaelis-Menten; pH 7.4, 30 °C; concentration(unknown compound) 0.0059 mg/ml, concentration(2-Phospho-D-glycerate) 1e-05 to 0.0005 M, concentration(Potassium bromide) 0.5 M, Km(2-Phospho-D-glycerate) 0.00018 M
Saccharomyces cerevisiae: phosphopyruvate hydratase (EC 4.2.1.11), ENO1 (P00924). Source: Studies on two high-affinity enolase inhibitors. Reaction with enolases (PMID 4946454).
  2-Phospho-D-glycerate => H2O + Phosphoenolpyruvate; inhibited by D-Tartronate semialdehyde phosphate; concentration(Enzyme) 6.5e-06 M, Kd(D-Tartronate semialdehyde phosphate) 1.5e-05 M
Saccharomyces cerevisiae: phosphopyruvate hydratase (EC 4.2.1.11), ENO1 (P00924). Source: The increase of yeast enolase fluorescence produced by substrates and competitive inhibitors in the presence of excess Mg 2+ (PMID 5141676).
  Phosphoenolpyruvate + H2O => 2-Phospho-D-glycerate; cofactor Mg2+; pH 7.8, 25 °C; Kd(Mg2+) 3.2e-06 M, concentration(Phosphoenolpyruvate) 0.0003 M, Kd(Mg2+) 0.0005 M, Km(Mg2+) 2.4e-05 M
  H2O + Phosphoenolpyruvate => 2-Phospho-D-glycerate; cofactor Mg2+; pH 7.8, 25 °C; concentration(Phosphoenolpyruvate) 0.0003 M, Kd(Mg2+) 0.0005 M, Km(Mg2+) 6e-05 M, Kd(Mg2+) 3.2e-06 M
  Phosphoenolpyruvate + H2O => 2-Phospho-D-glycerate; cofactor Mg2+; pH 7.8, 25 °C; Kd(Mg2+) 8e-06 M, Km(Mg2+) 0.00054 M, Kd(Mg2+) 0.0015 to 0.0021 M, concentration(Phosphoenolpyruvate) 0.0003 M
  H2O + Phosphoenolpyruvate => 2-Phospho-D-glycerate; cofactor Mg2+; concentration(Phosphoenolpyruvate) 0.001 M, Kd(Mg2+) 0.00081 to 0.0011 M
  Phosphoenolpyruvate + H2O => 2-Phospho-D-glycerate; inhibited by 2-Phosphoglycolate; cofactor Mg2+; concentration(2-Phosphoglycolate) 0.001 M, Kd(Mg2+) 0.0027 to 0.0035 M
  H2O + Phosphoenolpyruvate => 2-Phospho-D-glycerate; inhibited by 2-Phosphoglycolate; cofactor Mg2+; Kd(Mg2+) 0.0016 to 0.008 M, concentration(2-Phosphoglycolate) 0.003 M
  H2O + Phosphoenolpyruvate => 2-Phospho-D-glycerate; cofactor Mg2+; Kd(Mg2+) 3.5e-06 M
  H2O + Phosphoenolpyruvate => 2-Phospho-D-glycerate; cofactor Mg2+; Kd(Mg2+) 1.2e-05 M
  Phosphoenolpyruvate + H2O => 2-Phospho-D-glycerate; cofactor Mg2+; Kd(Mg2+) 8e-06 M
  H2O + Phosphoenolpyruvate => 2-Phospho-D-glycerate; cofactor Mg2+; concentration(Mg2+) 0.003 M, Kd(Phosphoenolpyruvate) 5e-05 M
  H2O + Phosphoenolpyruvate => 2-Phospho-D-glycerate; cofactor Mg2+; concentration(Mg2+) 0.03 M, Kd(Phosphoenolpyruvate) 9e-06 M
  H2O + Phosphoenolpyruvate => 2-Phospho-D-glycerate; cofactor Mg2+; concentration(Mg2+) 0.003 M, Kd(Phosphoenolpyruvate) 0.0002 M
  H2O + Phosphoenolpyruvate => 2-Phospho-D-glycerate; cofactor Mg2+; concentration(Mg2+) 0.01 M, Kd(Phosphoenolpyruvate) 8e-05 M
  Phosphoenolpyruvate + H2O => 2-Phospho-D-glycerate; cofactor Mg2+; Kd(Phosphoenolpyruvate) 3.9e-05 M, concentration(Mg2+) 0.03 M
Saccharomyces cerevisiae: phosphopyruvate hydratase (EC 4.2.1.11), ENO1 (P00924). Source: Activation of yeast enolase by Cd(II) (PMID 6363624).
  2-Phospho-D-glycerate => Phosphoenolpyruvate + H2O; activated by Cd2+; pH 6.5, 24.5 °C; concentration(2-Phospho-D-glycerate) 0.001 M, concentration(unknown compound) 1.9e-07 M, Km(Cd2+) 6e-06 M, Vmax 20 s^-1, Ki(Cd2+) 1e-05 M
  2-Phospho-D-glycerate => H2O + Phosphoenolpyruvate; activated by Cd2+; pH 8.2, 24.5 °C; concentration(2-Phospho-D-glycerate) 0.001 M, concentration(unknown compound) 1.9e-07 M, Km(Cd2+) 4e-06 M, Vmax 20 s^-1, Ki(Cd2+) 9.1e-05 M
  2-Phospho-D-glycerate => Phosphoenolpyruvate + H2O; activated by Cd2+; pH 9.1, 24.5 °C; concentration(2-Phospho-D-glycerate) 0.001 M, Km(Cd2+) 2e-06 M, concentration(unknown compound) 1.9e-07 M, Vmax 18 s^-1
  2-Phospho-D-glycerate => Phosphoenolpyruvate + H2O; activated by Cd2+; pH 9.8, 24.5 °C; Km(Cd2+) 5e-06 M, concentration(unknown compound) 1.9e-07 M, Vmax 15 s^-1, concentration(2-Phospho-D-glycerate) 0.001 M
  2-Phospho-D-glycerate => Phosphoenolpyruvate + H2O; activated by Cd2+; pH 7, 24.5 °C; concentration(Cd2+) 0.0001 M, concentration(unknown compound) 1.9e-07 M, Km(2-Phospho-D-glycerate) 3.5e-05 M
  2-Phospho-D-glycerate => Phosphoenolpyruvate + H2O; activated by Cd2+; pH 8, 24.5 °C; concentration(unknown compound) 1.9e-07 M, Km(2-Phospho-D-glycerate) 4.7e-05 M, concentration(Cd2+) 0.0001 M
  2-Phospho-D-glycerate => Phosphoenolpyruvate + H2O; activated by Cd2+; pH 8.6, 24.5 °C; concentration(Cd2+) 0.0001 M, Km(2-Phospho-D-glycerate) 3.8e-05 M, concentration(unknown compound) 1.9e-07 M
  2-Phospho-D-glycerate => H2O + Phosphoenolpyruvate; activated by Cd2+; pH 9.2, 24.5 °C; concentration(unknown compound) 1.9e-07 M, Km(2-Phospho-D-glycerate) 7.5e-05 M, concentration(Cd2+) 0.0001 M
Saccharomyces cerevisiae: phosphopyruvate hydratase (EC 4.2.1.11), ENO1 (P00924). Source: Substrate-dependent inhibition of yeast enolase by fluoride (PMID 7049177).
  2-Phospho-D-glycerate => H2O + Phosphoenolpyruvate; activated by Mg2+; inhibited by F-; rate law Competitive inhibition; pH 7.6, 22 °C; Ki(F-) 0.015 M, concentration(Mg2+) 0.001 M, concentration(unknown compound) 5e-09 M, concentration(2-Phospho-D-glycerate) 0.001 M, concentration(F-) 0 to 0.02 M
Saccharomyces cerevisiae: phosphopyruvate hydratase (EC 4.2.1.11), ENO1 (P00924), ENO2 (P00925). Source: Influence of pH on the Mn2+ activation of and binding to yeast enolase: a functional study (PMID 1536857).
  2-Phospho-D-glycerate => H2O + Phosphoenolpyruvate; activated by Mn2+; rate law Michaelis-Menten; pH 7.5; Km(2-Phospho-D-glycerate) 4.2e-05 M, Vmax 0.001533 katal g^-1, concentration(Mn2+) 0.001 M, concentration(2-Phospho-D-glycerate) 0 to 0.002 M
  2-Phospho-D-glycerate => H2O + Phosphoenolpyruvate; activated by Mn2+; rate law Michaelis-Menten; pH 7; Km(2-Phospho-D-glycerate) 6.6e-05 M, Vmax 0.001167 katal g^-1, concentration(Mn2+) 0.001 M, concentration(2-Phospho-D-glycerate) 0 to 0.002 M
  2-Phospho-D-glycerate => Phosphoenolpyruvate + H2O; activated by Mn2+; rate law Michaelis-Menten; pH 6.6; concentration(Mn2+) 0.001 M, Km(2-Phospho-D-glycerate) 6.8e-05 M, Vmax 0.001 katal g^-1, concentration(2-Phospho-D-glycerate) 0 to 0.002 M
  2-Phospho-D-glycerate => Phosphoenolpyruvate + H2O; activated by Mn2+; rate law Michaelis-Menten; pH 6.2; Km(2-Phospho-D-glycerate) 9e-05 M, Vmax 0.0006667 katal g^-1, concentration(Mn2+) 0.001 M, concentration(2-Phospho-D-glycerate) 0 to 0.002 M
  2-Phospho-D-glycerate => Phosphoenolpyruvate + H2O; activated by Mn2+; rate law Michaelis-Menten; pH 5.8; concentration(2-Phospho-D-glycerate) 0 to 0.002 M, concentration(Mn2+) 0.001 M, Vmax 0.000175 katal g^-1, Km(2-Phospho-D-glycerate) 9.1e-05 M
  2-Phospho-D-glycerate => H2O + Phosphoenolpyruvate; activated by Mn2+; rate law Michaelis-Menten; pH 5.8; Km(2-Phospho-D-glycerate) 4.8e-05 M, concentration(Mn2+) 0.001 M, concentration(2-Phospho-D-glycerate) 0 to 0.002 M, Vmax 0.0007 katal g^-1
  2-Phospho-D-glycerate => H2O + Phosphoenolpyruvate; activated by Mn2+; rate law Michaelis-Menten; pH 5.8; Km(2-Phospho-D-glycerate) 9.3e-05 M, concentration(2-Phospho-D-glycerate) 0 to 0.002 M, Vmax 0.0005117 katal g^-1, concentration(Mn2+) 0.001 M
  2-Phospho-D-glycerate => H2O + Phosphoenolpyruvate; activated by Mn2+; rate law Michaelis-Menten; pH 5.5; Vmax 0.0003333 katal g^-1, concentration(Mn2+) 0.001 M, Km(2-Phospho-D-glycerate) 0.00018 M, concentration(2-Phospho-D-glycerate) 0 to 0.002 M
  2-Phospho-D-glycerate => H2O + Phosphoenolpyruvate; activated by Mn2+; rate law Michaelis-Menten; pH 5.15; Km(2-Phospho-D-glycerate) 0.00018 M, concentration(2-Phospho-D-glycerate) 0 to 0.002 M, concentration(Mn2+) 0.001 M, Vmax 0.00025 katal g^-1
  2-Phospho-D-glycerate => Phosphoenolpyruvate + H2O; activated by Mn2+; rate law Michaelis-Menten; pH 5.8; concentration(Mn2+) 0 to 0.001 M, Vmax 0.001 katal g^-1, concentration(2-Phospho-D-glycerate) 0.0015 to 0.002 M, Km(Mn2+) 2.9e-05 M
  2-Phospho-D-glycerate => H2O + Phosphoenolpyruvate; activated by Mn2+; rate law Michaelis-Menten; pH 5.6; concentration(2-Phospho-D-glycerate) 0.0015 to 0.002 M, Vmax 0.0004667 katal g^-1, concentration(Mn2+) 0 to 0.001 M, Km(Mn2+) 2e-05 M
  2-Phospho-D-glycerate => Phosphoenolpyruvate + H2O; activated by Mn2+; rate law Michaelis-Menten; pH 5.5; Vmax 0.0005667 katal g^-1, concentration(Mn2+) 0 to 0.001 M, Km(Mn2+) 8e-05 M, concentration(2-Phospho-D-glycerate) 0.0015 to 0.002 M
  2-Phospho-D-glycerate => Phosphoenolpyruvate + H2O; activated by Mn2+; rate law Michaelis-Menten; pH 5.15; concentration(Mn2+) 0 to 0.001 M, Vmax 0.0002833 katal g^-1, Km(Mn2+) 8e-05 M, concentration(2-Phospho-D-glycerate) 0.0015 to 0.002 M
  2-Phospho-D-glycerate => Phosphoenolpyruvate + H2O; activated by Mn2+; rate law Substrate inhibition; pH 7.5; Vmax 0.001717 katal g^-1, concentration(Mn2+) 0 to 0.001 M, Km(Mn2+) 4e-06 M, concentration(2-Phospho-D-glycerate) 0.0015 to 0.002 M, Ki(Mn2+) 3.5e-05 M
  2-Phospho-D-glycerate => H2O + Phosphoenolpyruvate; activated by Mn2+; rate law Substrate inhibition; pH 7; Km(Mn2+) 7e-06 M, Ki(Mn2+) 4.7e-05 M, Vmax 0.001133 katal g^-1, concentration(2-Phospho-D-glycerate) 0.0015 to 0.002 M, concentration(Mn2+) 0 to 0.001 M
  2-Phospho-D-glycerate => H2O + Phosphoenolpyruvate; activated by Mn2+; rate law Substrate inhibition; pH 7; Vmax 0.001083 katal g^-1, concentration(2-Phospho-D-glycerate) 0.0015 to 0.002 M, Km(Mn2+) 1.3e-05 M, Ki(Mn2+) 0.000271 M, concentration(Mn2+) 0 to 0.001 M
  2-Phospho-D-glycerate => Phosphoenolpyruvate + H2O; activated by Mn2+; rate law Substrate inhibition; pH 6.6; Ki(Mn2+) 0.000125 M, Vmax 0.0009667 katal g^-1, concentration(2-Phospho-D-glycerate) 0.0015 to 0.002 M, Km(Mn2+) 4e-06 M, concentration(Mn2+) 0 to 0.001 M
  2-Phospho-D-glycerate => H2O + Phosphoenolpyruvate; activated by Mn2+; rate law Substrate inhibition; pH 6.2; concentration(Mn2+) 0 to 0.001 M, concentration(2-Phospho-D-glycerate) 0.0015 to 0.002 M, Ki(Mn2+) 6.6e-05 M, Km(Mn2+) 3.3e-05 M, Vmax 0.001283 katal g^-1
  2-Phospho-D-glycerate => H2O + Phosphoenolpyruvate; activated by Mn2+; rate law Substrate inhibition; pH 6.2; concentration(Mn2+) 0 to 0.001 M, Vmax 0.001017 katal g^-1, concentration(2-Phospho-D-glycerate) 0.0015 to 0.002 M, Km(Mn2+) 2e-05 M, Ki(Mn2+) 0.000164 M
Saccharomyces cerevisiae: phosphopyruvate hydratase (EC 4.2.1.11), ENO1 (P00924), ENO2 (P00925). Source: Metal ion specificity at the catalytic site of yeast enolase (PMID 1536858).
  2-Phospho-D-glycerate => H2O + Phosphoenolpyruvate; activated by Mn2+; pH 7.5, 22 °C; concentration(Mn2+) 0 to 0.0001 M, concentration(2-Phospho-D-glycerate) 0.002 M, Vmax 0.0007817 katal g^-1, Km(Mn2+) 3e-06 ± 1e-06 M
  2-Phospho-D-glycerate => H2O + Phosphoenolpyruvate; activated by Mn2+, Mg2+; pH 7.5, 22 °C; concentration(Mn2+) 1e-06 to 5e-05 M, concentration(2-Phospho-D-glycerate) 0.002 M, Vmax 0.000615 katal g^-1, Km(Mn2+) 7e-06 ± 2e-06 M, concentration(Mg2+) 0.0001 M
  2-Phospho-D-glycerate => Phosphoenolpyruvate + H2O; activated by Mn2+, Mg2+; pH 6.8, 22 °C; concentration(Mg2+) 0.001 M, concentration(2-Phospho-D-glycerate) 0.002 M, concentration(Mn2+) 0 to 0.0005 M, Km(Mn2+) 4e-05 ± 1e-05 M, Vmax 0.0002983 katal g^-1
  2-Phospho-D-glycerate => Phosphoenolpyruvate + H2O; activated by Mg2+; pH 5.8, 22 °C; concentration(Mg2+) 0 to 0.01 M, concentration(2-Phospho-D-glycerate) 0.002 M, Vmax 0.000595 katal g^-1, Km(Mg2+) 0.0035 ± 0.0002 M
  2-Phospho-D-glycerate => H2O + Phosphoenolpyruvate; activated by Mn2+; pH 5.8, 22 °C; Km(Mn2+) 4.2e-05 ± 4e-06 M, Vmax 8.033e-05 katal g^-1, concentration(Mn2+) 0 to 0.01 M, concentration(2-Phospho-D-glycerate) 0.002 M
  2-Phospho-D-glycerate => H2O + Phosphoenolpyruvate; activated by Mn2+, Mg2+; pH 5.8, 22 °C; Km(Mn2+) 5e-05 ± 5e-06 M, concentration(Mn2+) 0 to 0.004 M, concentration(2-Phospho-D-glycerate) 0.002 M, Vmax 6.417e-05 katal g^-1, concentration(Mg2+) 0.0035 M
Saccharomyces cerevisiae: phosphopyruvate hydratase (EC 4.2.1.11), ENO1 (P00924), ENO2 (P00925). Source: The inhibition of yeast enolase by Li+ and Na+1 (PMID 2178554).
  2-Phospho-D-glycerate => Phosphoenolpyruvate + H2O; activated by Mg2+; inhibited by Li+; rate law Hyperbolic partial mixed inhibition; pH 7.1, 25 °C; concentration(2-Phospho-D-glycerate) 0.001 M, concentration(Li+) 0.003 M, Km(Mg2+) 0.00017 M, concentration(Mg2+) 0 to 0.001 M
Saccharomyces cerevisiae: phosphopyruvate hydratase (EC 4.2.1.11), ENO1 (P00924), ENO2 (P00925). Source: Magnesium ion requirements for yeast enolase activity (PMID 332224).
  H2O + Phosphoenolpyruvate => 2-Phospho-D-glycerate; cofactor Mg2+; pH 7.5, 25 °C; Vmax 50 s^-1, Km(Phosphoenolpyruvate) 0.00015 M, concentration(Mg2+) 0 to 0.001 M
Saccharomyces cerevisiae: phosphopyruvate hydratase (EC 4.2.1.11), ENO1 (P00924), ENO2 (P00925). Source: Divalent cation and pH dependent primary isotope effects in the enolase reaction (PMID 4581789).
  2-Phospho-D-glycerate => H2O + Phosphoenolpyruvate; rate law Michaelis-Menten; pH 7.81, 30 °C; concentration(unknown compound) 0.0009 mg/ml, Vmax 0.0027, concentration(2-Phospho-D-glycerate) 2.5e-05 to 0.004 M, Km(2-Phospho-D-glycerate) 5.7e-05 M
Saccharomyces cerevisiae: phosphopyruvate hydratase (EC 4.2.1.11), ENO1 (P00924), ENO2 (P00925). Source: Comparative studies on structural and catalytic properties of enolases (PMID 4998832).
  2-Phospho-D-glycerate => Phosphoenolpyruvate + H2O; pH 6.95, 25 °C; Km(2-Phospho-D-glycerate) 0.00015 M, concentration(2-Phospho-D-glycerate) 2e-05 to 0.0006 M
Saccharomyces cerevisiae: phosphopyruvate hydratase (EC 4.2.1.11), ENO1 (P00924), ENO2 (P00925). Source: Kinetic studies on the activation of yeast enolase by divalent cations (PMID 5353098).
  2-Phospho-D-glycerate => Phosphoenolpyruvate + H2O; activated by Mg2+; rate law Random Bi Bi; pH 7.5, 30 °C; Km(2-Phospho-D-glycerate) 0.00016 to 0.000185 M, concentration(2-Phospho-D-glycerate) 0.0001 to 0.0012 M, Kd(Mg2+) 0.00042 to 0.000518 M, concentration(Mg2+) 0.0001 to 0.001 M
  2-Phospho-D-glycerate => H2O + Phosphoenolpyruvate; activated by Mn2+; rate law Random Bi Bi; pH 7.5, 30 °C; concentration(2-Phospho-D-glycerate) 0.0001 to 0.0012 M, Kd(Mn2+) 5.8e-06 to 6.8e-06 M, concentration(Mn2+) 1e-05 M, Km(2-Phospho-D-glycerate) 0.00015 M
  2-Phospho-D-glycerate => H2O + Phosphoenolpyruvate; activated by Mn2+; rate law Substrate inhibition; pH 7.5, 30 °C; Kd(Mn2+) 6e-06 M, concentration(Mn2+) 1.2e-06 to 5.78e-06 M, concentration(2-Phospho-D-glycerate) 0.0006 to 0.006 M, Km(2-Phospho-D-glycerate) 0.00015 M
  2-Phospho-D-glycerate => H2O + Phosphoenolpyruvate; inhibited by Mn2+; rate law Inhibition; pH 7.5, 30 °C; concentration(2-Phospho-D-glycerate) 0.0001 M, concentration(Mn2+) 1e-06 to 0.001 M, Ki(Mn2+) 0.0001 M
  2-Phospho-D-glycerate => H2O + Phosphoenolpyruvate; inhibited by Mn2+; rate law Inhibition; pH 7.5, 30 °C; concentration(Mn2+) 1e-06 to 0.001 M, concentration(2-Phospho-D-glycerate) 0.0012 M, Ki(Mn2+) 4.5e-05 M
Saccharomyces cerevisiae: phosphopyruvate hydratase (EC 4.2.1.11), ENO1 (P00924), ENO2 (P00925). Source: Stereoselective interactions of phosphoenolpyruvate analogues with phosphoenolpyruvate-utilizing enzymes (PMID 5484464).
  2-Phospho-D-glycerate => Phosphoenolpyruvate + H2O; inhibited by L-Phospholactate; rate law Competitive inhibition; pH 7.5, 25 °C; Ki(L-Phospholactate) 0.00035 ± 5e-05 M, Km(2-Phospho-D-glycerate) 6.7e-06 ± 7e-07 M
  2-Phospho-D-glycerate => H2O + Phosphoenolpyruvate; inhibited by D-Phospholactate; rate law Competitive inhibition; pH 7.5, 30 °C; Km(2-Phospho-D-glycerate) 6.4e-06 ± 8e-07 M, Ki(D-Phospholactate) 9.1e-05 ± 9e-06 M
Saccharomyces cerevisiae: phosphopyruvate hydratase (EC 4.2.1.11), ENO1 (P00924), ENO2 (P00925). Source: Stereospecificity of (E)- and (Z)-phosphoenol-alpha-ketobutyrate with chicken liver phosphoenolpyruvate carboxykinase and related phosphoenolpyruvate-utilizing enzymes (PMID 6277364).
  H2O + Phosphoenolpyruvate => 2-Phospho-D-glycerate; activated by Mg2+; inhibited by (E)-Phosphoenol-2-ketobutyrate; rate law Competitive inhibition; pH 7.5, 25 °C; Ki((E)-Phosphoenol-2-ketobutyrate) 8e-05 ± 2e-06 M, concentration(Mg2+) 0.0005 M, concentration(2-Phospho-D-glycerate) 0 to 0.001 M
Saccharomyces cerevisiae: phosphopyruvate hydratase (EC 4.2.1.11), ENO1 (P00924), ENO2 (P00925). Source: Mechanism of action of enolase: effect of the beta-hydroxy group on the rate of dissociation of the alpha-carbon-hydrogen bond (PMID 7006686).
  2-Phospho-D-glycerate => H2O + Phosphoenolpyruvate; rate law Michaelis-Menten; pH 7.8, 25 °C; concentration(2-Phospho-D-glycerate) 0.0001 to 0.04 M, Km(2-Phospho-D-glycerate) 0.0001 M, Vmax 63.17 s^-1
  2-Phospho-D-glycerate => H2O + Phosphoenolpyruvate; inhibited by 2-Phospho 3-butynoate; rate law Competitive inhibition; pH 7.8, 25 °C; concentration(2-Phospho 3-butynoate) 0.0001 to 0.04 M, Ki(2-Phospho 3-butynoate) 0.0033 M, concentration(unknown compound) 0.005 to 0.1 mg/ml
Saccharomyces cerevisiae: phosphopyruvate hydratase (EC 4.2.1.11), ENO1 (P00924), ENO2 (P00925). Source: pH dependence of the reaction catalyzed by yeast Mg-enolase (PMID 9790688).
  2-Phospho-D-glycerate => H2O + Phosphoenolpyruvate; inhibited by Mg2+; rate law Substrate inhibition; pH 5.43; Vmax 0.001002 katal g^-1, Km(Mg2+) 2.09e-05 M, concentration(2-Phospho-D-glycerate) 0.002 M
  2-Phospho-D-glycerate => H2O + Phosphoenolpyruvate; inhibited by Mg2+; rate law Substrate inhibition; pH 5.75; Km(Mg2+) 2.18e-05 M, concentration(2-Phospho-D-glycerate) 0.002 M, Vmax 0.001552 katal g^-1
  2-Phospho-D-glycerate => H2O + Phosphoenolpyruvate; inhibited by Mg2+; rate law Substrate inhibition; pH 6.24; Vmax 0.001878 katal g^-1, concentration(2-Phospho-D-glycerate) 0.002 M, Km(Mg2+) 2.18e-05 M, Ki(Mg2+) 0.0245 M
  2-Phospho-D-glycerate => Phosphoenolpyruvate + H2O; inhibited by Mg2+; rate law Substrate inhibition; pH 6.54; Ki(Mg2+) 0.0118 M, Vmax 0.001953 katal g^-1, concentration(2-Phospho-D-glycerate) 0.002 M, Km(Mg2+) 2.2e-05 M
  2-Phospho-D-glycerate => Phosphoenolpyruvate + H2O; inhibited by Mg2+; rate law Substrate inhibition; pH 6.52; Ki(Mg2+) 0.0129 M, Km(Mg2+) 2.2e-05 M, Vmax 0.001937 katal g^-1, concentration(2-Phospho-D-glycerate) 0.002 M
  2-Phospho-D-glycerate => H2O + Phosphoenolpyruvate; inhibited by Mg2+; rate law Substrate inhibition; pH 6.73; Vmax 0.001962 katal g^-1, Ki(Mg2+) 0.0079 M, Km(Mg2+) 2.15e-05 M, concentration(2-Phospho-D-glycerate) 0.002 M
  2-Phospho-D-glycerate => Phosphoenolpyruvate + H2O; inhibited by Mg2+; rate law Substrate inhibition; pH 7.54; Vmax 0.001858 katal g^-1, Km(Mg2+) 2.17e-05 M, Ki(Mg2+) 0.0025 M, concentration(2-Phospho-D-glycerate) 0.002 M
  2-Phospho-D-glycerate => Phosphoenolpyruvate + H2O; inhibited by Mg2+; rate law Substrate inhibition; pH 7.78; Km(Mg2+) 2.16e-05 M, Ki(Mg2+) 0.0026 M, Vmax 0.001825 katal g^-1, concentration(2-Phospho-D-glycerate) 0.002 M
  2-Phospho-D-glycerate => H2O + Phosphoenolpyruvate; inhibited by Mg2+; rate law Substrate inhibition; pH 7.81; Vmax 0.001805 katal g^-1, concentration(2-Phospho-D-glycerate) 0.002 M, Ki(Mg2+) 0.0027 M, Km(Mg2+) 2.14e-05 M
  2-Phospho-D-glycerate => Phosphoenolpyruvate + H2O; inhibited by Mg2+; rate law Substrate inhibition; pH 8.29; Vmax 0.001457 katal g^-1, concentration(2-Phospho-D-glycerate) 0.002 M, Km(Mg2+) 2.05e-05 M, Ki(Mg2+) 0.0035 M
  2-Phospho-D-glycerate => H2O + Phosphoenolpyruvate; inhibited by Mg2+; rate law Substrate inhibition; pH 8.51; concentration(2-Phospho-D-glycerate) 0.002 M, Ki(Mg2+) 0.0049 M, Km(Mg2+) 2.2e-05 M, Vmax 0.001317 katal g^-1
  2-Phospho-D-glycerate => Phosphoenolpyruvate + H2O; inhibited by Mg2+; rate law Substrate inhibition; pH 8.54; Ki(Mg2+) 0.0052 M, concentration(2-Phospho-D-glycerate) 0.002 M, Vmax 0.001313 katal g^-1, Km(Mg2+) 2.08e-05 M
  2-Phospho-D-glycerate => H2O + Phosphoenolpyruvate; inhibited by Mg2+; rate law Michaelis-Menten; pH 5.43; Vmax 0.0007333 katal g^-1, Km(2-Phospho-D-glycerate) 0.0003508 M, concentration(Mg2+) 0.001 M
  2-Phospho-D-glycerate => Phosphoenolpyruvate + H2O; inhibited by Mg2+; rate law Michaelis-Menten; pH 5.97; Km(2-Phospho-D-glycerate) 0.0001 M, concentration(Mg2+) 0.001 M, Vmax 0.00189 katal g^-1
  2-Phospho-D-glycerate => Phosphoenolpyruvate + H2O; inhibited by Mg2+; rate law Michaelis-Menten; pH 6.24; Vmax 0.001932 katal g^-1, concentration(Mg2+) 0.001 M, Km(2-Phospho-D-glycerate) 7.05e-05 M
  2-Phospho-D-glycerate => H2O + Phosphoenolpyruvate; inhibited by Mg2+; rate law Michaelis-Menten; pH 6.24; concentration(Mg2+) 0.001 M, Vmax 0.001942 katal g^-1, Km(2-Phospho-D-glycerate) 7.01e-05 M
  2-Phospho-D-glycerate => H2O + Phosphoenolpyruvate; inhibited by Mg2+; rate law Michaelis-Menten; pH 6.54; Km(2-Phospho-D-glycerate) 5.5e-05 M, Vmax 0.001903 katal g^-1, concentration(Mg2+) 0.001 M
  2-Phospho-D-glycerate => H2O + Phosphoenolpyruvate; inhibited by Mg2+; rate law Michaelis-Menten; pH 6.73; concentration(Mg2+) 0.001 M, Km(2-Phospho-D-glycerate) 4.03e-05 M, Vmax 0.001775 katal g^-1
  2-Phospho-D-glycerate => H2O + Phosphoenolpyruvate; inhibited by Mg2+; rate law Michaelis-Menten; pH 6.74; Km(2-Phospho-D-glycerate) 4.05e-05 M, Vmax 0.001792 katal g^-1, concentration(Mg2+) 0.001 M
  2-Phospho-D-glycerate => H2O + Phosphoenolpyruvate; inhibited by Mg2+; rate law Michaelis-Menten; pH 7.26; concentration(Mg2+) 0.001 M, Km(2-Phospho-D-glycerate) 3.56e-05 M, Vmax 0.00152 katal g^-1
  2-Phospho-D-glycerate => Phosphoenolpyruvate + H2O; inhibited by Mg2+; rate law Michaelis-Menten; pH 7.37; Km(2-Phospho-D-glycerate) 3.16e-05 M, concentration(Mg2+) 0.001 M, Vmax 0.001485 katal g^-1
  2-Phospho-D-glycerate => Phosphoenolpyruvate + H2O; inhibited by Mg2+; rate law Michaelis-Menten; pH 8.02; Vmax 0.001237 katal g^-1, Km(2-Phospho-D-glycerate) 3.08e-05 M, concentration(Mg2+) 0.001 M
  2-Phospho-D-glycerate => H2O + Phosphoenolpyruvate; inhibited by Mg2+; rate law Michaelis-Menten; pH 8.54; Km(2-Phospho-D-glycerate) 3.5e-05 M, Vmax 0.000785 katal g^-1, concentration(Mg2+) 0.001 M
  2-Phospho-D-glycerate => H2O + Phosphoenolpyruvate; inhibited by Mg2+; rate law Michaelis-Menten; pH 5.43; Km(2-Phospho-D-glycerate) 0.000264 M, Vmax 0.0004983 katal g^-1
  2-Phospho-D-glycerate => H2O + Phosphoenolpyruvate; inhibited by Mg2+; rate law Michaelis-Menten; pH 5.97; Km(2-Phospho-D-glycerate) 7.98e-05 M, Vmax 0.0008283 katal g^-1
  2-Phospho-D-glycerate => H2O + Phosphoenolpyruvate; inhibited by Mg2+; rate law Michaelis-Menten; pH 6.24; Km(2-Phospho-D-glycerate) 5.87e-05 M, Vmax 0.000965 katal g^-1
  2-Phospho-D-glycerate => H2O + Phosphoenolpyruvate; inhibited by Mg2+; rate law Michaelis-Menten; pH 6.52; Km(2-Phospho-D-glycerate) 4.28e-05 M, Vmax 0.001122 katal g^-1
  2-Phospho-D-glycerate => H2O + Phosphoenolpyruvate; inhibited by Mg2+; rate law Michaelis-Menten; pH 6.73; Km(2-Phospho-D-glycerate) 3.55e-05 M, Vmax 0.001113 katal g^-1
  2-Phospho-D-glycerate => H2O + Phosphoenolpyruvate; inhibited by Mg2+; rate law Michaelis-Menten; pH 6.74; Vmax 0.001118 katal g^-1, Km(2-Phospho-D-glycerate) 3.46e-05 M
  2-Phospho-D-glycerate => Phosphoenolpyruvate + H2O; inhibited by Mg2+; rate law Michaelis-Menten; pH 7.26; Km(2-Phospho-D-glycerate) 3.2e-05 M, Vmax 0.00096 katal g^-1
  2-Phospho-D-glycerate => Phosphoenolpyruvate + H2O; inhibited by Mg2+; rate law Michaelis-Menten; pH 7.37; Km(2-Phospho-D-glycerate) 2.78e-05 M, Vmax 0.0009567 katal g^-1
  2-Phospho-D-glycerate => H2O + Phosphoenolpyruvate; inhibited by Mg2+; rate law Michaelis-Menten; pH 7.54; Vmax 0.0009817 katal g^-1, Km(2-Phospho-D-glycerate) 2.92e-05 M
  2-Phospho-D-glycerate => Phosphoenolpyruvate + H2O; inhibited by Mg2+; rate law Michaelis-Menten; pH 7.81; Km(2-Phospho-D-glycerate) 3.15e-05 M, Vmax 0.0009384 katal g^-1
  2-Phospho-D-glycerate => H2O + Phosphoenolpyruvate; inhibited by Mg2+; rate law Michaelis-Menten; pH 8.29; Vmax 0.0007383 katal g^-1, Km(2-Phospho-D-glycerate) 2.85e-05 M
  2-Phospho-D-glycerate => Phosphoenolpyruvate + H2O; inhibited by Mg2+; rate law Michaelis-Menten; pH 9; Km(2-Phospho-D-glycerate) 3.01e-05 M, Vmax 0.0003083 katal g^-1
Saccharomyces cerevisiae: phosphopyruvate hydratase (EC 4.2.1.11), ENO1 (P00924), ENO2 (P00925), ENO1 (P00924). Source: Studies on the regulation of enolases and compartmentation of cytosolic enzymes in Saccharomyces cerevisiae (PMID 3545298).
  Phosphoenolpyruvate + H2O => 2-Phospho-D-glycerate; pH 7.6; concentration(Phosphoenolpyruvate) 0 to 0.005 M, Km(Phosphoenolpyruvate) 0.00051 to 0.00055 M
Saccharomyces cerevisiae: phosphopyruvate hydratase (EC 4.2.1.11), ENO1 (P00924), ENO2 (P00925), ENO2 (P00925). Source: Studies on the regulation of enolases and compartmentation of cytosolic enzymes in Saccharomyces cerevisiae (PMID 3545298).
  2-Phospho-D-glycerate => Phosphoenolpyruvate + H2O; pH 7.6; concentration(2-Phospho-D-glycerate) 0 to 0.00092 M, Km(2-Phospho-D-glycerate) 6.4e-05 to 7e-05 M
Saccharomyces cerevisiae: phosphopyruvate hydratase (EC 4.2.1.11), ENO2 (P00925).
  2-Phospho-D-glycerate => H2O + Phosphoenolpyruvate; Km(2-Phospho-D-glycerate) 0.000104 M, Keq 6.7, concentration(Phosphoenolpyruvate) 0.00061 M, concentration(2-Phospho-D-glycerate) 6.774e-05 M, concentration(unknown compound) 0.001974 M, kcat 19.87 s^-1, Km(Phosphoenolpyruvate) 0.0005 M
Saccharomyces cerevisiae: phosphopyruvate hydratase (EC 4.2.1.11), ENO2 (P00925). Source: A model of yeast glycolysis based on a consistent kinetic characterisation of all its enzymes (PMID 23831062).
  2-Phospho-D-glycerate => H2O + Phosphoenolpyruvate; rate law Michaelis-Menten; recombinant; pH 6.5, 30 °C; kcat 19.9 s^-1, Km(2-Phospho-D-glycerate) 0.000104 M, concentration(2-Phospho-D-glycerate) 0 to 0.00333 M
Saccharomyces cerevisiae: phosphopyruvate hydratase (EC 4.2.1.11), ENO2 (P00925). Source: Studies on the regulation of enolases and compartmentation of cytosolic enzymes in Saccharomyces cerevisiae (PMID 3545298).
  2-Phospho-D-glycerate => H2O + Phosphoenolpyruvate; pH 7.6; Km(2-Phospho-D-glycerate) 0.00014 to 0.00018 M, concentration(2-Phospho-D-glycerate) 0 to 0.00092 M
  H2O + Phosphoenolpyruvate => 2-Phospho-D-glycerate; pH 7.6; concentration(Phosphoenolpyruvate) 0 to 0.005 M, Km(Phosphoenolpyruvate) 0.00057 to 0.00068 M
Saccharomyces cerevisiae: phosphopyruvate hydratase (EC 4.2.1.11), ENO2 (P00925), ENO1 (P00924). Source: Influence of pH on the Mn2+ activation of and binding to yeast enolase: a functional study (PMID 1536857).
  2-Phospho-D-glycerate => Phosphoenolpyruvate + H2O; activated by Mn2+; rate law Michaelis-Menten; pH 5.8; Vmax 0.000575 katal g^-1, concentration(Mn2+) 0.001 M, concentration(2-Phospho-D-glycerate) 0 to 0.002 M, Km(2-Phospho-D-glycerate) 0.000111 M
  2-Phospho-D-glycerate => H2O + Phosphoenolpyruvate; activated by Mn2+; rate law Michaelis-Menten; pH 5.8; Km(Mn2+) 4.2e-05 M, concentration(Mn2+) 0 to 0.001 M, Vmax 0.0004167 katal g^-1, concentration(2-Phospho-D-glycerate) 0.0015 to 0.002 M
  2-Phospho-D-glycerate => H2O + Phosphoenolpyruvate; activated by Mn2+; rate law Michaelis-Menten; pH 5.6; Km(Mn2+) 1e-05 M, Vmax 0.0005833 katal g^-1, concentration(Mn2+) 0 to 0.001 M, concentration(2-Phospho-D-glycerate) 0.0015 to 0.002 M
  2-Phospho-D-glycerate => Phosphoenolpyruvate + H2O; activated by Mn2+; rate law Michaelis-Menten; pH 5.5; concentration(Mn2+) 0 to 0.001 M, Km(Mn2+) 8e-05 M, Vmax 0.0006333 katal g^-1, concentration(2-Phospho-D-glycerate) 0.0015 to 0.002 M
  2-Phospho-D-glycerate => H2O + Phosphoenolpyruvate; activated by Mn2+; rate law Substrate inhibition; pH 6.6; concentration(2-Phospho-D-glycerate) 0.0015 to 0.002 M, concentration(Mn2+) 0 to 0.001 M, Km(Mn2+) 2.8e-05 M, Vmax 0.001017 katal g^-1, Ki(Mn2+) 0.000199 M
  2-Phospho-D-glycerate => H2O + Phosphoenolpyruvate; activated by Mn2+; rate law Substrate inhibition; pH 6.6; Ki(Mn2+) 0.000135 M, Vmax 0.0008667 katal g^-1, concentration(2-Phospho-D-glycerate) 0.0015 to 0.002 M, Km(Mn2+) 4e-06 M, concentration(Mn2+) 0 to 0.001 M
  2-Phospho-D-glycerate => Phosphoenolpyruvate + H2O; activated by Mn2+; rate law Substrate inhibition; pH 6.6; Km(Mn2+) 4.7e-06 M, concentration(2-Phospho-D-glycerate) 0.0015 to 0.002 M, Vmax 0.001167 katal g^-1, Ki(Mn2+) 0.000741 M, concentration(Mn2+) 0 to 0.001 M
  2-Phospho-D-glycerate => Phosphoenolpyruvate + H2O; activated by Mn2+; rate law Substrate inhibition; pH 6.2; concentration(2-Phospho-D-glycerate) 0.0015 to 0.002 M, Ki(Mn2+) 7.5e-05 M, Km(Mn2+) 4e-06 M, Vmax 0.001083 katal g^-1, concentration(Mn2+) 0 to 0.001 M
  2-Phospho-D-glycerate => H2O + Phosphoenolpyruvate; activated by Mn2+; rate law Substrate inhibition; pH 6.2; Km(Mn2+) 2.9e-05 M, Vmax 0.001183 katal g^-1, Ki(Mn2+) 0.000108 M, concentration(Mn2+) 0 to 0.001 M, concentration(2-Phospho-D-glycerate) 0.0015 to 0.002 M
  2-Phospho-D-glycerate => H2O + Phosphoenolpyruvate; activated by Mn2+; rate law Substrate inhibition; pH 6.2; Ki(Mn2+) 0.000193 M, concentration(Mn2+) 0 to 0.001 M, concentration(2-Phospho-D-glycerate) 0.0015 to 0.002 M, Km(Mn2+) 1.6e-05 M, Vmax 0.001133 katal g^-1
  2-Phospho-D-glycerate => Phosphoenolpyruvate + H2O; activated by Mn2+; rate law Substrate inhibition; pH 6.2; concentration(2-Phospho-D-glycerate) 0.0015 to 0.002 M, Ki(Mn2+) 0.000138 M, Km(Mn2+) 8e-06 M, Vmax 0.001117 katal g^-1, concentration(Mn2+) 0 to 0.001 M
  2-Phospho-D-glycerate => Phosphoenolpyruvate + H2O; activated by Mn2+; rate law Substrate inhibition; pH 5.8; Ki(Mn2+) 0.000101 M, Vmax 0.001167 katal g^-1, Km(Mn2+) 5.2e-05 M, concentration(Mn2+) 0 to 0.001 M, concentration(2-Phospho-D-glycerate) 0.0015 to 0.002 M
  2-Phospho-D-glycerate => H2O + Phosphoenolpyruvate; activated by Mn2+; rate law Substrate inhibition; pH 5.8; Km(Mn2+) 4.2e-05 M, Ki(Mn2+) 0.000346 M, Vmax 0.001 katal g^-1, concentration(Mn2+) 0 to 0.001 M, concentration(2-Phospho-D-glycerate) 0.0015 to 0.002 M

Reaction: 2-Phospho-D-glycerate <-> Phosphoenolpyruvate + H2O (SABIO-RK)